Relations of Homo sapiens EIF4EP2 in Comparative Toxicogenomics Database, through Pathway Commons
Gene-to-gene relations here were derived automatically, often by joining two papers through a shared chemical. They need not mean that one gene acts on the other.

EIF4EP2 has its expression controlled by NAT10 [PMID 35877022].